Organism: Homo sapiens
Modification: ubiquitination

Substrates and sites (the sources may list a subunit or partner of the modifying enzyme):
1. AMOTL2: Lys347 [SIGNOR; PMID 34404733]; Lys408 [SIGNOR; PMID 34404733]

Enzyme: WWP1
Protein name: NEDD4-like E3 ubiquitin-protein ligase WWP1